Reaction: 3'-Phosphoadenylyl sulfate + Kaempferol <-> Adenosine 3',5'-bisphosphate + Kaempferol 3-sulfate (SABIO-RK)

Flaveria chloraefolia: flavonol 3-sulfotransferase (EC 2.8.2.25), P52836. Source: Novel flavonol 3-sulfotransferase. Purification, kinetic properties, and partial amino acid sequence (PMID 1309801).
  Kaempferol + 3'-Phosphoadenylyl sulfate => Adenosine 3',5'-bisphosphate + Kaempferol 3-sulfate; tissue leaf; rate law Ordered Bi Bi; pH 6, 30 °C; concentration(unknown compound) 0 to 0.6 mg/ml, Km(Kaempferol) 2.7e-07 M, concentration(3'-Phosphoadenylyl sulfate) 1e-06 M, concentration(Kaempferol) 0 to 1e-06 M, Vmax 7e-07 katal g^-1, Vmax/Km(Kaempferol) 2.59 l g^-1 s^-1
Flaveria chloraefolia: flavonol 3-sulfotransferase (EC 2.8.2.25), P52836. Source: Mutational analysis of domain II of flavonol 3-sulfotransferase (PMID 9288931).
  Kaempferol + 3'-Phosphoadenylyl sulfate => Adenosine 3',5'-bisphosphate + Kaempferol 3-sulfate; rate law Michaelis-Menten; recombinant; pH 7.5, 25 °C; Km(Kaempferol) 6.8e-06 M, kcat/Km(Kaempferol) 3.1e+04 M^-1 s^-1, kcat 0.21 s^-1
  3'-Phosphoadenylyl sulfate + Kaempferol => Kaempferol 3-sulfate + Adenosine 3',5'-bisphosphate